Dimethylallyl diphosphate biosynthesis in Xanthomonas citri pv. citri (strain 306)

Class: Isoprenoid biosynthesis

Sub-pathway: dimethylallyl diphosphate from (2E)-4-hydroxy-3-methylbutenyl diphosphate
Step 1 of 1: 4-hydroxy-3-methylbut-2-enyl diphosphate reductase, gene ispH (XAC1256), UniProt Q8PN17, EC 1.17.7.4
  isopentenyl diphosphate + 2 oxidized [2Fe-2S]-[ferredoxin] + H2O = (2E)-4-hydroxy-3-methylbut-2-enyl diphosphate + 2 reduced [2Fe-2S]-[ferredoxin] + 2 H(+) [RHEA:24488]
  dimethylallyl diphosphate + 2 oxidized [2Fe-2S]-[ferredoxin] + H2O = (2E)-4-hydroxy-3-methylbut-2-enyl diphosphate + 2 reduced [2Fe-2S]-[ferredoxin] + 2 H(+) [RHEA:24825]
  Cofactors: [4Fe-4S] cluster
  Evidence for the pathway: by sequence model
